Constitutive androstane receptor activation leading to hepatocellular adenomas and carcinomas in the mouse and the rat (part 1 of 2)
Adverse outcome pathway 107, AOP-Wiki. Short name: CAR activation- Hepatocellular tumors
OECD status: Under Review

Abstract:
The constitutive androstane receptor (CAR; NR1I3) is a mammalian nuclear receptor that is involved in the regulation of various cellular processes following its activation by xenobiotics or endogenous ligands. Activation of CAR in the liver of rats and mice leads to altered gene expression, including genes related to Phase 1 and Phase 2 metabolism, transporters, gluconeogenesis, lipid homeostasis, cell cycle control and apoptosis regulation. This AOP describes the sequence of key events (KEs) that occur in rats and mice following chronic exposure to CAR activators, which leads from activation of CAR to an increased incidence of hepatocellular adenomas and carcinomas. The molecular initiating event (MIE) is activation of the CAR nuclear receptor, either by direct binding of a ligand or by an indirect mechanism (e.g. as with phenobarbital), both of which allow the CAR protein to translocate to the nucleus and alter expression of CAR target genes. In rats and mice, CAR activation alters the expression of certain genes related to cell cycle control, producing changes resulting in a pro-proliferative and anti-apoptotic environment. These gene expression changes (KE1) lead to an increase in mitogenic cell proliferation (KE2). In this proliferative environment, a higher number of spontaneously mutated hepatocytes can form. With longer time intervals, the mutated hepatocytes clonally expand into pre-neoplastic altered foci (KE2). Eventually, under continued CAR activation, the pre-neoplastic foci expand to form hepatocellular adenomas and carcinomas, the adverse outcome (AO). Based on a wide dataset of testing with CAR activators, this AOP is considered to only be operative in mice and rats, and not in other mammalian species including humans. Good dose concordance between the early KEs, associated biological markers of the KEs and the AO have been demonstrated with example molecules. A potential application of this AOP is to guide future risk assessments, where dose-response values for critical early key events, e.g. NOAEL (no observed adverse effect level) or BMDL (Benchmark Dose Lower Limit) values, may be useful endpoints. Another potential application of this AOP is to highlight how methods for assessment of the MIE and/or the early KEs can be reliably used to demonstrate that a CAR mode of action is operative for a particular molecule, avoiding large scale use of animal testing to demonstrate every KE in the proposed pathway.

Events in order:
1. Molecular initiating event: Activation, Constitutive androstane receptor [molecular level]
2. Key event: Altered gene expression specific to CAR activation, Hepatocytes [cellular level]
3. Key event: Increase, cell proliferation (hepatocytes) [cellular level]
4. Key event: Increase, Preneoplastic foci (hepatocytes) [cellular level]
5. Adverse outcome: Increase, hepatocellular adenomas and carcinomas [tissue level]

Causal links:
- Activation, Constitutive androstane receptor leads to Altered gene expression specific to CAR activation, Hepatocytes (adjacent, evidence high, quantitative understanding moderate)
- Altered gene expression specific to CAR activation, Hepatocytes leads to Increase, cell proliferation (hepatocytes) (adjacent, evidence high, quantitative understanding moderate)
- Increase, cell proliferation (hepatocytes) leads to Increase, Preneoplastic foci (hepatocytes) (adjacent, evidence high, quantitative understanding moderate)
- Increase, Preneoplastic foci (hepatocytes) leads to Increase, hepatocellular adenomas and carcinomas (adjacent, evidence high)

Prototypical stressors: Phenobarbital (CAS 50-06-6); metofluthrin (CAS 240494-70-6); TCPOBOP

Taxa (evidence): Rattus norvegicus (high), Mus musculus (high)
Life stages: All life stages (high)
Sex: Male (high), Female (high)

Background:
In chronic carcinogenicity studies conducted in rats and mice as part of the registration process for drugs, agrochemicals and other xenobiotics, a frequent finding after high dose treatments is hepatocellular adenomas and carcinomas in the liver (Cohen, 2010; Gold et al., 2005). An AOP via activation of the CAR nuclear receptor is one well-understood mechanism by which these tumors can occur (Elcombe et al., 2014). An overall framework for describing a mode of action (Anderson et al., 2014; Meek et al., 2014) has established that a mode of action (or an AOP) can be described based on a series of Key Events (KEs), which are causal and required precursor steps to the AO. Studies comparing the postulated KEs in various species (e.g. rat, mouse, hamster, guinea pig, non-human primate) as well as in human hepatocytes or humans on chronic treatment with CAR activating drugs, have indicated large species differences in the susceptibility to 1) certain key events including KE2 (cell proliferation) and 2) the ability of CAR activators to produce liver tumors. The main purpose of this AOP is to outline the measurable key events for an AOP via CAR activation that leads to liver tumors in rats and mice. However, by summarizing experimental results across a wider range of mammalian species, the AOP outlines species differences relating to the KEs and the AO. By this approach, it is intended that the AOP can help the wider scientific and regulatory community to recognize the measurable KEs that would indicate a xenobiotic produces liver effects via this AOP, and the methods typically employed to demonstrate the thresholds in dose-response, below which no KEs and no tumors have been shown to occur in rats and/or mice with model CAR activators.
Published summaries regarding the CAR mode of action (Elcombe et al., 2014; Peffer et al., 2018a; Peffer et al., 2018b; Lake, 2018) have identified a similar set of KEs, and they also identify associatve events, which are biological processes that are not necessary for the AOP, but can often be used as surrogate markers for a particular KE (Anderson et al., 2014). The associative events that follow CAR activation include: 1) Increased CYP2B, CYP3A enzyme activity and/or protein in hepatocytes; 2) increased hepatocellular hypertrophy; and 3) increased liver weight. Based on the guidance for writing AOPs, this current AOP on CAR activation leading to rodent hepatocellular tumors does not specifically include associative events within the graphical illustration (Figure 1), but instead identifies them within the context of "How the KE is measured" within each individual KE or KER. These associative events are readily measured in the course of many toxicology studies, and provide useful markers for the KEs that are part of the CAR AOP.
CAR (NR1I3) and PXR (pregnane X receptor; NR1I2)) are often cited together regarding potential mode(s) of action (MoA) for a specific chemical agent, because they are from the same family of nuclear receptors and exhibit extensive cross-talk in terms of the set of genes and response elements that they can activate (Stanley et al., 2006). In the published proceedings of a nuclear receptor workshop on the CAR / PXR MoA (Andersen et al., 2014; Elcombe et al., 2014), the authors could not identify a suitable nongenotoxic PXR activator for which carcinogenicity data were available, and hence a MoA was not developed for liver tumor formation by PXR activators. Some agents can activate both CAR and PXR in a particular species (Elcombe et al., 2014). In fact, PXR is activated by a large array of chemical substances, far more than those that activate CAR (Martin et al., 2010; Timsit and Negishi, 2007; Willson and Kliewer, 2002). PXR has been shown to increase liver weight after activation by a number of substrates, but suspected activators of PXR such as pregnenolone-16α-carbonitrile or dexamethasone have not consistently shown increases in assays for cell proliferation in rats and mice (Lake et al., 1998; Shizu et al., 2013; Thatcher and Caldwell, 1994). PXR activation is classically considered to selectively induce increased expression of CYP3A isoforms, with lesser induction of CYP2B isoforms, but again, cross-talk between PXR and CAR receptors upon activation of either nuclear receptor can be part of the altered expression of these Cyp isoforms in vivo. Given the lack of actual tumorigenic key events due to PXR activators alone, the rest of this current AOP will focus on the CAR mode of action by itself.
The AOP submitted here is limited to a definitive set of readily measurable endpoints that encompass the KEs that are critical to the progression from CAR activation to liver tumor formation, and differentiate an agent that works via CAR activation from one that operates by alternative modes of action. Therefore, not all of the possible biochemical steps discussed by Elcombe et al. (2014) or proposed in other publications are shown (Phillips and Goodman, 2008; Moennikes et al., 2000, Huang et al., 2005; Brauening et al., 2016). While suppression of apoptosis, changes in DNA methylation status or inhibition of gap junction intercellular communication (GJIC) have been shown to occur in rodent liver after treatment with CAR activators such as phenobarbital (Huang et al., 2005; Klaunig et al., 1990; Moennikes et al., 2000; Phillips and Goodman, 2008), these were viewed by Elcombe et al. (2014) as associative events, since clear demonstrations of essentiality and/or association with CAR activation have not been established. More importantly regarding the AOP for CAR activation, these possible associative events require specialized techniques to demonstrate them, such as micro-injection of individual hepatocytes with dye in the case of GJIC (Klaunig et al., 1990), or examination of apoptosis within altered foci at later time points in longer-term studies (Kolaja et al., 1996b). Considering the specialized methods needed and the fact that these associative events are not considered essential to demonstrating the overall AOP, they are not included in the set of KEs described in this AOP (Figure 1 and Table 1). As with all of the AOPs on the AOPwiki site, this AOP for rodent liver tumors via CAR activation may be modified in the future to include additional or different KEs and experimental markers of those KEs as the understanding of these toxicological processes evolves.
Table 1 (see below)
In Table 1, the typical data that is generated to demonstrate a molecule produces a liver tumor response in mice or rats via CAR activation AOP is described. However, this should not be viewed as a set of required studies, as other techniques are available that can lead to the same endpoint of demonstrating the KEs in a CAR AOP, or markers for them. A more thorough description of current and emerging methods for identifying a CAR mode of action with a particular molecule is available in Peffer et al., 2018b.

Evidence for chemical initiation (Activation, Constitutive androstane receptor):
Stressors of CAR (i.e. chemicals that activate CAR) can be quite species-specific, due to the heterogeneity of the amino acid sequence of CAR, particularly in the ligand binding domain. TCPOBOP (1,4-bis-[2-(3,5-dichloropyridyloxy)]benzene, 3,3′,5,5′-tetrachloro-1,4-bis(pyridyloxy)benzene) is a very potent direct CAR activator in the mouse (Huang et al., 2005; Omiecinski et al., 2011b). In reporter assays for CAR from mouse, rat, human and dog, TCPOBOP was shown to be a strong activator of mouse CAR (28-fold), but it showed no activation of rat and dog CAR, and only a minimal activation of human CAR (3-fold) (Omiecinski et al., 2011b). Consistent with this potent activation in mice, studies in wild-type and CAR-null mice showed that absence of the CAR receptor effectively blocked CAR-mediated downstream effects including gene activation (Tojima et al., 2012), cell proliferation (Huang et al., 2005; Wei et al., 2000) and formation of liver tumors (Diwan et al., 1992; Huang et al., 2005).
Metofluthrin is a potent activator of CAR in rats, and produces liver tumors in chronic toxicity studies in male and female Wistar rats, but no liver tumors in male and female CD-1 mice (Yamada et al., 2009). In rats, metofluthrin produced significant increases in gene expression of CAR-responsive genes Cyp2b1/2 and Cyp3a1, increased cell proliferation and increased indirect markers of CAR activation such as CYP2B protein levels and hepatocellular hypertrophy. While metofluthrin was not tested in CAR-null rats, isolated rat hepatocyte cultures treated with metofluthrin and siRNA for CAR (a gene silencing technique) caused a knockdown of Car mRNA expression and resulting suppression of the response to metofluthrin in terms of Cyp2b1 mRNA and Car mRNA levels (Deguchi et al., 2009). This suppression indicates that metofluthrin produces its in vivo effects in rats via activation of CAR.
Phenobarbital is an indirect activator of CAR, in that it does not bind directly to the ligand binding domain, but instead binds to an EGF receptor to initiate a series of steps that eventually dephosphorylate a critical Threonine-38 residue in CAR, allowing it to migrate into the nucleus and alter gene expression (Mutoh et al., 2009; Mutoh et al., 2013; Swales and Negishi, 2004). Downstream events following CAR activation by phenobarbital have been shown to be essentially the same as with direct CAR activators, and include Cyp2b10 gene expression, cell proliferation and increases in mouse liver tumors (Huang et al., 2005), which are prevented by treatment of CAR-null mice lacking the CAR receptor (Huang et al., 2005; Wei et al., 2000; Yamamoto et al., 2004). Thus, lack of these downstream key events in CAR-null mice, including an initiation-promotion study, has been used to demonstrate that phenobarbital activates the CAR receptor in mice.

Overall assessment:
1. Concordance of Dose-Response Relationships
Exposure-response relationships for nearly all of the key events and associative events have been established in vitro and/or in vivo in both mice and rats. A large and growing number of xenobiotics have been shown to produce rodent liver tumors via the CAR activation AOP (Deguchi et al., 2009; Geter et al., 2014; Huang et al., 2005; LeBaron et al., 2013; Peffer et al., 2007). For ease of presentation, data are provided for three prototypical CAR activators (phenobarbital, TCPOBOP and metofluthrin). There are several variables that can impact dose-response relationships, including the CAR activating compound and the strain, sex, and species of the test system. Therefore, these variables need to be taken into consideration in order to evaluate the dose–response and time-response relationships in the section below. With this goal in mind, one exemplar species/strain/sex for each of these three model CAR activators are summarized in the dose-response and time concordance tables (Tables 2-5) that are illustrative for this AOP.
Phenobarbital causes an increase in the incidence of liver foci/tumors via the CAR activation AOP in male and female mice, and to a lesser extent in the rat (reviewed in Elcombe et al., 2014). For illustration, Table 2 shows the dose-response and time concordance of liver tumor incidence with phenobarbital exposure in male CD-1 mice. In this sex/strain, phenobarbital treatment for 2 years in the diet produced increased incidence of tumors at 75 and 150 mg/kg/day and no increase in tumor incidence at 10 mg/kg/day (Whysner et al., 1996). As shown in Table 2, a very strong dose concordance was observed for each KE or AE (as markers for in vivo CAR activation), with all of these events showing responses at the tumorigenic dose levels of 75 – 150 mg/kg/day. Certain early KEs or AEs produced effects at non-tumorigenic levels of 1.5 – 15 mg/kg/day, with increased PROD activity, a marker of CYP2B enzyme activity, being the most sensitive overall endpoint in male mice (Geter et al., 2014).
Table 2
Table 3 provides dose-response data for administration of phenobarbital in male mice of the C57BL/10J strain. A 2-year (99 week) study in this strain of mice produced a clear increase in the incidence of liver adenomas and carcinomas at 1000 ppm in the diet, with no increases in tumor incidence at 200 ppm (Jones et al., 2009). As described in the same reference, preliminary studies were conducted in male and female C57BL/10J mice fed diets containing 0 (control), 100, 200, 400, 700 and 1000 ppm phenobarbital for periods of 3, 8, 15 and 29 days (Jones et al., 2009),. As shown in Table 3, The associative events of hepatocyte hypertrophy and increased relative liver weight were increased at dose levels > 200 ppm after 29 days The key event of cell proliferation (KE2) as indicated by BrdU labeling index was increased in the livers of animals exposed to 700 and 1000 ppm, but not at lower dose levels. In addition, the increase in cell proliferation was transient, with no effects observed after 29 days. Finally, an increase in eosinophilic and clear cell foci was observed after 99 weeks at the tumorigenic dose level (1000 ppm), but not at the non-tumorigenic dose level (200 ppm) (Jones et al., 2009). Overall, short-term and long-term studies in C57BL/10J mice showed good dose concordance between the key events and the tumorigenic dose level of 1000 ppm (113 mg/kg/day).
Table 3
Another short-term study was conducted with phenobarbital in C57BL/6J mice, which are genetically similar to C57BL/10J mice, and in CAR/PXR-null mice on this same background (Ross et al., 2010). In this study, mice received 4 daily intraperitoneal (ip) doses of 80 mg/kg/day phenobarbital. As shown in Table 3, phenobarbital produced a large induction of markers of CAR activation (MIE), including AE1 (increased pentoxyresorufin O-depentylase (PROD) activity) and KE1 (increased Cyp2b10 mRNA). Other gene expression changes associated with CAR activation (KE1) were also impacted, including increased Ki67 expression and decreased Tsc22 expression, which are markers of a pro-proliferative response. These changes in PROD activity and mRNA expression levels were unaffected in the CAR/PXR-null mice, indicating they were a result of CAR activation (Ross et al., 2010).
TCPOBOP (1,4-bis-[2-(3,5-dichloropyridyloxy)]benzene, 3,3′,5,5′-tetrachloro-1,4-bis(pyridyloxy)benzene) is a very potent direct CAR activator in the mouse (Omiecinski et al., 2011) , and it has been shown to produce tumors in male and female mice of various strains at an experimental dose level of 3 mg/kg/day (ip or oral gavage). For illustration, Table 4 shows time concordance of TCPOBOP effects in male C57BL/6 mice at 3 mg/kg/day, given for 1 day, 3 days, 28 days, or 30 weeks (with sacrifice after 60 weeks), using various dosing methods and frequencies. TCPOBOP is a lipophilic substance that is excreted slowly in mice and is a very potent mouse CAR activator, so dosing regimes often have involved intermittent dosing such as once every 14 days (Huang et al., 2005). Consistent effects on all AEs and KEs were observed across the multiple studies summarized in Table 4 at this dose level, including an increase in the level of Cyp2b10 mRNA (KE1), altered CAR-mediated gene expression marking a pro-proliferative response (e.g. increased expression of Cdc20 and Gadd45b, KE1), increased cell proliferation, increased incidence of altered foci and eventually the appearance of hepatocellular tumors. The potent response of the mouse liver to TCPOBOP also afforded a useful experimental tool to investigate the CAR-mediated nature of the effects, via studies in CAR knockout mice and other similar transgenic models. Lack of effects on the early KEs and AEs (including the gene expression changes), and a lack of any increase in liver tumor incidence in CAR null mice exposed to TCPOBOP demonstrated that these processes and the eventual development of tumors were dependent on CAR activation (Huang et al., 2005; Yamamoto, et al., 2004).
Table 4
Metofluthrin has produced an increase in liver tumor incidence via the CAR activation AOP in male Wistar rats (900 and 1800 ppm) and female Wistar rats (1800 ppm), but it did not produce liver tumors in CD-1 mice (Yamada et al., 2009). For illustration, Table 5 shows the dose-response and time concordance of liver tumor incidence with metofluthrin in male Wistar rats. Investigative studies were conducted at dose levels ranging from 200 ppm (the tumor NOAEL in male rats) up to 3600 ppm (a dose considered in excess of the Maximum Tolerated Dose [MTD]) (Deguchi et al., 2009; Hirose et al., 2009). The key events of Cyp2b1/2 and/or Cyp3a1 mRNA levels (as markers for CAR activation), increased cell proliferation and increased altered foci were each observed at the tumorigenic dose levels of 900 ppm and above. Associative events of increased PROD activity, increased CYP2B protein levels, hepatocellular hypertrophy and increased liver weight were increased at tumorigenic dose levels, but they were unaffected at the tumor NOAEL (200 ppm). In isolated rat hepatocyte cultures treated with 50 µM metofluthrin, co-administration of siRNA for CAR (a gene silencing technique) caused a knockdown of Car mRNA expression and resulting suppression of the response to metofluthrin in terms of Cyp2b1 mRNA and Car mRNA levels (Deguchi et al., 2009).
Table 5
2. Temporal Concordance Among the Key Events and Adverse Outcome
As shown for the 3 example molecules (Tables 2-5), empirical evidence shows good temporal concordance between the MIE (CAR activation detected within a few days of starting treatment and continuing throughout), intermediate KEs and AEs (days to weeks), leading eventually (months) to later KEs of increased incidence of altered foci followed by tumors.
3. Strength, Consistency and Specificity of the Association of Adverse Effect and Initiating Event
The scientific evidence linking the MIE (CAR activation) and the AO (liver tumors in rodents) have been presented for multiple compounds, and the same sequence of key events was observed for each compound. Blocking the initial MIE (via testing in transgenic mice lacking the CAR nuclear receptor) was able to block all of the subsequent key events, including CAR-specific gene expression, cell proliferation and ultimately liver tumor formation, thus demonstrating high specificity of this association.
4. Biological Plausibility, Coherence and Consistency of the Experimental Evidence
There is a high biological plausibility of the proposed AOP, as it is consistent with known biology and constitutes a plausible sequence of events for non-genotoxic liver carcinogens. Also, the demonstrated key events were consistent across 3 different compounds and between mice and rats in their responses to a demonstrated CAR activator for that species.
5. Alternative Mechanisms
For the data-rich molecules that were chosen such as phenobarbital and TCPOBOP, whole mouse microarray experiments are available (Currie et al., 2014; Geter et al., 2014; Nesnow et al., 2009; Oshida et al., 2015a; Tojima et al., 2012) that allow an examination for markers of certain alternative liver modes of action for liver tumorigenesis that have been characterized in rodent studies (Cohen, 2010). No evidence of PPARα activation (as marked by Cyp4a induction) was observed, nor was there evidence of estrogenic effects. AhR activation (as marked by high levels of CYP1A / CYP1B induction) was shown not be operative; a minor increase in certain isoforms of CYP1A or CYP1B has been shown to occur upon treatment with CAR activators (Oshida et al., 2015a; Oshida et al., 2015b), but the large induction characteristic of AhR activators is not observed. For each of the three molecules, a substantial dataset indicates that these molecules are not genotoxic, do not produce immediate cytotoxicity and regenerative hyperplasia in the liver, and do not produce histological evidence of liver changes via iron deposition or an infectious process within the liver (Elcombe et al., 2014; Huang et al., 2005; Yamada et al., 2009). Thus, no alternative mechanisms appear to be operative, and these three example molecules can be concluded to work via an AOP initiated by CAR activation.
6. Uncertainties, Inconsistencies and Data Gaps
Across the full database for these three example molecules, very few uncertainties or data gaps exist; any data that are missing in one species/strain/test compound are typically present in the others. For example, phenobarbital treatment of male CD-1 mice has been reported in a review article to cause an increase in adenomas and carcinomas of the liver at 75 and 150 mg/kg/day, with a tumor NOAEL at 10 mg/kg/day (Whysner et al., 1996), but the actual tumor incidence data for this study have not been published. Accordingly, no data for the KE3 of increased altered foci are available in CD-1 mice treated with phenobarbital. However, tumorigenic responses in various strains of mice after phenobarbital treatment have been described in other studies (reviewed in Elcombe et al., 2014), and studies in male C57BL/10J mice have shown a clear increase in both altered foci and liver tumors at 1000 ppm and a NOAEL at 200 ppm (Table 3; Jones et al., 2009).

Domain of applicability:
Species Differences
Studies in various species, or in isolated hepatocytes from various mammalian species including humans, have demonstrated that CAR activators such as phenobarbital, TCPOBOP or metofluthrin produce a cell proliferation response that is seen in mice or rats, but not in hamsters, guinea pigs, or humans (Hirose et al., 2009; James and Roberts, 1996; Parzefall et al., 1991; Yamada et al., 2009; Yamada et al., 2015). In accord with the lack of response for this key event in hamsters, phenobarbital does not produce liver tumors in long term initiation-promotion studies in hamsters (Diwan et al., 1986; Stenback et al., 1986; Tanaka et al., 1987; Elcombe et al., 2014). Consistent with the lack of effects on proliferation and on tumor development, Diwan et al. (1986) also reported that phenobarbital treatment at 500 ppm in the drinking water did not produce any increases in preneoplastic foci of cellular alteration in hamsters compared to groups that received an initiator alone. Substances such as phenobarbital have been shown to activate the CAR receptor in mice, rats, hamsters, non-human primates and humans, resulting in altered gene expression for metabolizing enzymes (a subpart of KE1) and increased CYP2B enzyme activity (AE1), hepatocellular hypertrophy (AE2) and increased relative liver weight (AE3) (summarized in Elcombe et al., 2014). However, while phenobarbital and other CAR activators can produce non-adverse liver changes via these associative events in multiple species, they only produce the KEs of increased cell proliferation and increased foci of alteration in rats and mice. Consistent with this pattern, CAR activators do not produce a cell proliferation response in human primary hepatocyte cultures in vitro (Parzefall et al., 1991; Hirose et al., 2009; Yamada et al., 2015)
More recently, humanized liver chimeric mouse models have become commercially available and have been used to evaluate the in vivo response of human liver tissue within a chimeric mouse where the mouse hepatocytes were selectively destroyed, and transplanted human hepatocytes were allowed to repopulate and replace the mouse hepatocytes (Yamada et al., 2014; Scheer and Wilson, 2016). The specific chimeric model in these studies was uPA/SCID mice (PhoenixBio Co., Ltd.) with hepatocytes from one human donor in a study with phenobarbital (Yamada et al., 2014). Replacement of mouse hepatocytes with human hepatocytes in these experiments was in the range of 73 - 90%. Treatment of these mice was commenced at more than 70 days after transplantation. The chimeric mice were supplemented with human growth hormone (by mini-pump), because the human GH receptor is unresponsive to mouse GH. Human albumin levels in blood were monitored as a marker for the degree of replacement of mouse with human hepatocytes. Sodium phenobarbital was administered in the diet for 7 days and compared to untreated control animals. BrdU was administered to all animals via mini-pump for 7 days prior to termination. In livers from the chimeric mice, regions of human hepatocytes were visualized by light microscopy and subsets of the human liver regions were randomly selected for quantification of the BrdU labelling index, as a measure of cell proliferation. A similar process was followed for wild-type SCID mouse livers to quantify BrdU labelling index in that strain of mouse following treatment with phenobarbital. Additional groups of mice were treated with human epidermal growth factor (hEGF) (150 µg/kg, four times per day, i.p., for 2 days) to assess the responsiveness of the human hepatocytes to a known mitogen (Yamada et al., 2014).
Results of experiments in this chimeric mouse system and a corresponding wild-type strain of mice (SCID) with phenobarbital (Yamada et al., 2014) are shown in Table 6. The results of these experiments in the humanized liver chimeric mouse model confirm in vivo what has been observed across multiple experiments using primary mouse and human hepatocyte cultures in vitro. Treatment with 500, 1000 and 1500 ppm phenobarbital caused increased CYP2B mRNA levels with a smaller increase in CYP3A mRNA levels (KE1), PROD activity (AE1), hepatocyte hypertrophy (AE2) and a slight increase in liver weight (AE3) in the chimeric human livers, but it caused no effects on cell proliferation (KE2) based on the BrdU labelling index. In contrast, the wild-type SCID mice showed a 4.6-fold increase in BrdU labelling index after 7 days in addition to the increases in CYP2B mRNA (with a smaller increase in CYP3A mRNA), PROD activity, hepatocellular hypertrophy and liver weight. Consistent with the lack of a proliferative response, the chimeric livers showed no increases in GADD45B mRNA, a pro-proliferative gene, whereas the wild-type SCID mice showed a 5.2-fold increase in expression. Ki67 mRNA was unaffected in both strains of mice, which may be a reflection of the later sampling time (7 days) compared to results in other phenobarbital experiments (Table 2). Dose levels up to 1500 ppm in the humanized liver chimeric mice met or exceed a maximum tolerated dose (i.e. some deaths occurred), and markedly higher blood concentrations of phenobarbital were observed in these mice compared to the wild-type SCID and CD-1 mice, which likely reflects less induction of metabolism in the humanized livers.
Table 6 - Phenobarbital Effects in Humanized Liver Chimeric Mouse Model
The same study (Yamada et al., 2014) also investigated these endpoints in male CD-1 mice and male Wistar rats at dose level (500 – 2500 ppm) that produced similar plasma levels of NaPB as the 500 – 1000 ppm chimeric mice and 1500 ppm SCID mice (data not shown). The CD-1 mice and Wistar rats had effects similar to the wild-type SCID mice (Table 6). The study also compared the global gene expression responses following NaPB treatment via microarrays for chimeric human livers, and for livers from CD-1 mice and Wistar rats. There was very little overlap in the differentially expressed genes when the chimeric humanized livers were compared to CD-1 mice or Wistar rats, and the few overlapping genes were largely related to metabolism.
Concurrent experiments in which hEGF was administered to humanized liver chimeric mice confirmed that the human hepatocytes were responsive to a mitogenic stimulus, with BrdU labelling indices of approximately 4-fold of control values and Ki67 mRNA expression of 6-fold of the control value. Human hepatocyte cultures in vitro that were derived from livers of the chimeric mice also displayed an increase in BrdU labelling index by 1.5- to 2.3-fold. In addition, partial hepatectomy experiments in the humanized chimeric mice have shown that the human livers respond to this procedure with an increase in proliferation (Yamada et al., 2014). Overall, the humanized liver chimeric mouse model has been shown to be a valuable research tool to confirm that human liver responds differently from mouse or rat liver to CAR activators. This humanized liver chimeric mouse model and other similar models are reviewed in Scheer and Wilson, 2016; and in Peffer et al., 2017 (in press).
Multiple epidemiological studies with phenobarbital and other anticonvulsant drugs have been performed (Friedman et al., 2009; IARC, 2001; Olsen et al., 1989; Olsen et al., 1995; Selby et al., 1989; White et al., 1979; Whysner et al., 1996) and results of these studies have been reviewed by La Vecchia and Negri (2014) and Elcombe et al. (2014). In only one study, patients treated with various anticonvulsant drugs showed a possible increase in liver tumors (Lamminpaa et al., 2002), although an independent review indicated that other factors such as alcohol and smoking may have contributed to the increase in liver tumors and that there was no indication of an excess risk attributable to phenobarbital use (La Vecchia and Negri, 2014). In contrast, multiple earlier epidemiological studies in patients that received phenobarbital have demonstrated that phenobarbital did not increase the incidence of liver tumors or of any other tumor type in humans (Friedman et al., 2009; Olsen et al., 1989, 1995; Selby et al., 1989). In their review of the full range of published studies up through October 2012, La Vecchia and Negri (2014) concluded that there was no evidence for a specific role of phenobarbital in human liver cancer risk. In the studies that showed no evidence of increased liver tumor risk, subjects received phenobarbital over many years at doses that produced plasma concentrations similar to those that are carcinogenic in rodents. For example, phenobarbital administered at 500 ppm in drinking water achieved serum concentrations of 5–29 µg/ml in mice (three different strains), and 20 – 33 µg/mL in Wistar male and female rats. In human patients receiving phenobarbital at therapeutic doses of 3–6 mg/kg/day, serum concentrations ranged from 10–25 µg/ml, which reflects the recommended therapeutic range of this anticonvulsant (Monro 1993).
In summary, human epidemiological studies support a conclusion that the AOP for CAR-mediated liver tumors in mice and rats following phenobarbital treatment is not relevant to humans. The lack of effects on the causal KE of cell proliferation, and on certain gene expression changes (e.g. no altered expression of CAR-modulated genes related to cell cycle control) in human hepatocytes and in humanized liver chimeric mice provide a mechanistic support for this conclusion.
Age and Life Stage Differences
In rats and mice, there is evidence that the long-term hepatic effects of phenobarbital or other CAR activators are greater in old animals compared to weanlings. For male F344 rats or male C3H/He mice treated with 500 ppm phenobarbital in drinking water, increased incidences of foci and hepatocellular tumors were observed if the study was started using older animals (2.4-year old or 1-year old, respectively) compared to younger animals (Ward et al., 1983; Ward et al., 1988). These data suggest that tumors in rodents with phenobarbital result from promotion of spontaneous preneoplastic lesions, which are more numerous in the livers of older rats and mice (Schulte-Hermann et al., 1983). In contrast, there are no known associations of differing susceptibility to liver effects from CAR activators in different life stages for humans.

Essentiality of the key events:
| Defining Question | High (Strong) | Moderate | Low (Weak)
| Are downstream KEs and/or the AO prevented if an upstream KE is blocked? | Direct evidence from experimental studies illustrating essentiality for at least one of the important KEs. | Indirect evidence that sufficient modification of an expected modulating factor attenuates or augments a KE. | No or contradictory experimental evidence of the essentiality of any of the KEs.
MIE: CAR Activation | Strong | When activation of CAR was prevented via testing in CAR knockout mice, virtually all downstream key events were prevented, including tumors (Huang et al., 2005; Peffer et al., 2007; Tamura et al., 2015; Tamura et al., 2013; Tojima et al., 2012; Wei et al., 2000; Yamamoto et al., 2004). In Wistar rats administered metofluthrin, suppression of CAR synthesis via siRNA was shown to suppress the expression of Cyp2b1 mRNA, confirming that this associative event (AE1) was CAR-dependent in rats (Deguchi et al., 2009).
KE1: Altered gene expression specific to CAR activation | Strong | When activation of CAR was prevented via testing in CAR knockout mice, differential expression of critical genes and pathways related to a pro-proliferative response and marker genes of CAR activation (e.g. Cyp2b10 in mice; Cyp2b1/2 in rats) was blocked (Oshida et al., 2015a; Peffer et al., 2007; Tojima et al., 2012). In addition, downstream key events or associative events dependent on altered gene expression were also blocked in the CAR null mice, including CYP2B enzyme activity (AE1), hepatocellular hypertrophy and increased liver weights (AE2, AE3), increased cell proliferation (KE2) and the long-term histopathology changes (KE3; AO) (Huang et al., 2005; Peffer et al., 2007; Tamura et al., 2015; Tamura et al., 2013; Wei et al., 2000; Yamamoto et al., 2004).
KE2: Mitogenic cell proliferation (hepatocytes), Increase | Strong | When activation of CAR was prevented via testing in CAR knockout mice, cell proliferation in the liver was prevented at the tumorigenic dose levels (Huang et al., 2005; Peffer et al., 2007; Ross et al., 2010; Tamura et al., 2013).